Polyhydroxybutyrate metabolism

Functional roles, each with the reactions it catalyses.

D(-)-3-hydroxybutyrate oligomer hydrolase (EC 3.1.1.22)
  rxn00038: H2O + (R)-3-((R)-3-Hydroxybutanoyloxy)butanoate => H+ + 2 (R)-3-Hydroxybutanoate
D-beta-hydroxybutyrate dehydrogenase (EC 1.1.1.30)
  rxn00992: NAD + (R)-3-Hydroxybutanoate <=> NADH + H+ + Acetoacetate
Butyrate-acetoacetate CoA-transferase subunit A (EC 2.8.3.9)
  rxn00290: Succinyl-CoA + Acetoacetate <=> Succinate + Acetoacetyl-CoA
  rxn00994: Butyryl-CoA + Acetoacetate <=> Butyrate + Acetoacetyl-CoA
Butyrate-acetoacetate CoA-transferase subunit B (EC 2.8.3.9)
  rxn00290: Succinyl-CoA + Acetoacetate <=> Succinate + Acetoacetyl-CoA
  rxn00994: Butyryl-CoA + Acetoacetate <=> Butyrate + Acetoacetyl-CoA
Succinyl-CoA:3-ketoacid-coenzyme A transferase subunit A (EC 2.8.3.5)
  rxn00290: Succinyl-CoA + Acetoacetate <=> Succinate + Acetoacetyl-CoA
Succinyl-CoA:3-ketoacid-coenzyme A transferase subunit B (EC 2.8.3.5)
  rxn00290: Succinyl-CoA + Acetoacetate <=> Succinate + Acetoacetyl-CoA
3-ketoacyl-CoA thiolase (EC 2.3.1.16)
  rxn00178: 2 Acetyl-CoA <=> CoA + Acetoacetyl-CoA
  rxn00676: Acetyl-CoA + Propionyl-CoA <=> CoA + 2-Methylacetoacetyl-CoA
  rxn00874: Acetyl-CoA + Butyryl-CoA <=> CoA + 3-Oxohexanoyl-CoA
  rxn02680: Acetyl-CoA + Octanoyl-CoA <=> CoA + 3-Oxodecanoyl-CoA
  rxn02804: Acetyl-CoA + Myristoyl-CoA <=> CoA + 3-Oxopalmitoyl-CoA
  rxn03243: Acetyl-CoA + Decanoyl-CoA <=> CoA + 3-Oxododecanoyl-CoA
  rxn03248: Acetyl-CoA + Hexanoyl-CoA <=> CoA + 3-Oxooctanoyl-CoA
  rxn06510: Acetyl-CoA + Lauroyl-CoA <=> CoA + 3-Oxotetradecanoyl-CoA
Acetyl-CoA acetyltransferase (EC 2.3.1.9)
  rxn00178: 2 Acetyl-CoA <=> CoA + Acetoacetyl-CoA
  rxn00874: Acetyl-CoA + Butyryl-CoA <=> CoA + 3-Oxohexanoyl-CoA
3-hydroxyacyl-CoA dehydrogenase (EC 1.1.1.35)
  rxn01451: NAD + (S)-3-Hydroxybutyryl-CoA <=> NADH + H+ + Acetoacetyl-CoA
  rxn01480: NAD + 3-Hydroxyisobutyrate <=> NADH + H+ + 3-Oxo-2-methylpropanoate
  rxn02933: NAD + 2-methyl-3-hydroxy-butyryl-CoA <=> NADH + H+ + 2-Methylacetoacetyl-CoA
  rxn03239: NAD + (S)-3-Hydroxyhexadecanoyl-CoA <=> NADH + H+ + 3-Oxopalmitoyl-CoA
  rxn03242: NAD + (S)-3-Hydroxydodecanoyl-CoA <=> NADH + H+ + 3-Oxododecanoyl-CoA
  rxn03244: NAD + (S)-Hydroxydecanoyl-CoA <=> NADH + H+ + 3-Oxodecanoyl-CoA
  rxn03246: NAD + (S)-Hydroxyoctanoyl-CoA <=> NADH + H+ + 3-Oxooctanoyl-CoA
  rxn03249: NAD + (S)-Hydroxyhexanoyl-CoA <=> NADH + H+ + 3-Oxohexanoyl-CoA
  rxn04750: NAD + (3S)-3-Hydroxyadipyl-CoA <=> NADH + H+ + 3-Oxoadipyl-CoA
  rxn06777: NAD + (S)-3-Hydroxytetradecanoyl-CoA <=> NADH + H+ + 3-Oxotetradecanoyl-CoA
3-hydroxybutyryl-CoA dehydrogenase (EC 1.1.1.157)
  rxn01452: NADP + (S)-3-Hydroxybutyryl-CoA <=> NADPH + H+ + Acetoacetyl-CoA
Acetoacetyl-CoA synthetase (EC 6.2.1.16)
  rxn00988: ATP + CoA + Acetoacetate <=> PPi + AMP + Acetoacetyl-CoA
Short chain fatty acids transporter
  rxn05484: H+ [outside] + Acetoacetate [outside] <=> H+ [inside] + Acetoacetate [inside]
  rxn05683: H+ [outside] + Butyrate [outside] <=> H+ [inside] + Butyrate [inside]
Enoyl-CoA hydratase (EC 4.2.1.17)
  rxn02167: (S)-3-Hydroxybutyryl-CoA <=> H2O + Crotonyl-CoA
  rxn02181: 3-Hydroxypropanoyl-CoA <=> H2O + Acrylyl-CoA
  rxn02911: (S)-3-Hydroxydodecanoyl-CoA <=> H2O + (2E)-Dodecenoyl-CoA
  rxn02934: 2-methyl-3-hydroxy-butyryl-CoA <=> H2O + Tiglyl-CoA
  rxn02949: H2O + Methacrylyl-CoA <=> (S)-3-Hydroxyisobutyryl-CoA
  rxn03240: (S)-3-Hydroxyhexadecanoyl-CoA <=> H2O + (2E)-Hexadecenoyl-CoA
  rxn03241: (S)-3-Hydroxytetradecanoyl-CoA <=> H2O + (2E)-Tetradecenoyl-CoA
  rxn03245: (S)-Hydroxydecanoyl-CoA <=> H2O + (2E)-Decenoyl-CoA
  rxn03247: (S)-Hydroxyoctanoyl-CoA <=> H2O + (2E)-Octenoyl-CoA
3-hydroxybutyryl-CoA dehydratase (EC 4.2.1.55)
  rxn02168: (R)-3-Hydroxybutanoyl-CoA <=> H2O + Crotonyl-CoA
3-hydroxybutyryl-CoA epimerase (EC 5.1.2.3)
  rxn02345: (S)-3-Hydroxybutyryl-CoA <=> (R)-3-Hydroxybutanoyl-CoA
Acetoacetyl-CoA reductase (EC 1.1.1.36)
  rxn01453: NADP + (R)-3-Hydroxybutanoyl-CoA <=> NADPH + H+ + Acetoacetyl-CoA
D-beta-hydroxybutyrate permease
  rxn12405: (R)-3-Hydroxybutanoate [outside] <=> (R)-3-Hydroxybutanoate [inside]

Class: Fatty Acids, Lipids, and Isoprenoids